A biochemical reaction

## Equation
Sinapine + H2O <=> Sinapate + Choline

## Compounds
  H2O (C00001, H2O)
  Choline (C00114, C5H14NO)
  Sinapate (C00482, C11H12O5)
  Sinapine (C00933, C16H24NO5)

## Substrate-product pairs
  Sinapate / Sinapine (RC00020)
  Choline / Sinapine (RC00041)

## Pathways
  Phenylpropanoid biosynthesis (map00940)
  Biosynthesis of secondary metabolites (map01110)

Name of this reaction: sinapoylcholine sinapohydrolase
KEGG reaction R02381

## Enzymes
  sinapine esterase (EC 3.1.1.49)

## Cross-references
  RHEA: 10019
